Caption: The mechanism underlying the application of PARP inhibitors in patients with advanced ovarian cancer. SSBs, single‐strand breaks; DSBs, double‐strand breaks. Figure was created with Biorender
Paper: Targeting DNA repair pathway in cancer: Mechanisms and clinical application. Manni Wang, et al. MedComm (2020). 2021 Dec;2(4):654-691. PMC8706759, F2
Pathway figure: Targeting DNA repair pathway in cancer: Mechanisms and clinical application
